Non-canonical cholinergic anti-inflammatory pathway-mediated activation of peritoneal macrophages induces Hes1 and blocks ischemia/reperfusion injury in the kidney
Non-canonical cholinergic anti-inflammatory pathway-mediated activation of peritoneal macrophages induces Hes1 and blocks ischemia/reperfusion injury in the kidney. Tsuyoshi Inoue, et al. Kidney Int. ;95(3):563-576. PMC7382314, Figure 7 |

The left panel shows the conventional concepts of the efferent arm of the cholinergic anti-inflammatory pathway (CAP). The efferent vagus nerve stimulates CD4-positive (CD4+) T cells in spleen via the splenic sympathetic nerve. Norepinephrine, released from the sympathetic nerve, binds to β2-adrenergic receptors (β2ARs) on CD4+ T cells, which then elicits release of ACh from these choline acetyltransferase-expressing T cells. Acetylcholine (Ach) binding to alpha 7 nicotinic acetylcholine receptors (α7nAChRs) on macrophages (MΦ) produces an anti-inflammatory response, such as tumor necrosis factor (TNF)–α suppression. The right panel summarizes our new findings on the CAP and suggests that the CAP-stimulated anti-inflammatory response may be mediated by a more complex interaction of immune cells than previously appreciated. Ultrasound- or VNS-induced protection of kidneys from ischemia-reperfusion injury (IRI) mediated by CD4+ T cells is β2AR-dependent. Ultrasound or VNS activates peritoneal macrophages that protect the kidney from IRI. Kidney protection by activated α7nAChR-expressing peritoneal macrophages is dependent on α7nAChRs. Hes1 expression in macrophages and the induction of Hes1 further elicits an M2 phenotype and produces an anti-inflammatory response. These studies identify Hes1 as a new anti-inflammatory mediator in this pathway and signaling molecule downstream of α7nAChRs, but other genes were also identified by RNA sequencing that will require further investigation. The finding that spleen or lymphocytes (B and/or T cells) are required for the anti-inflammatory effect of activated peritoneal macrophages in vivo and other results using Rag1-deficient mice introduce an expanded view of the mechanisms involved in CAP-induced protection from acute kidney injury and perhaps from injury of other organs, as well. Dashed lines, pathways not yet defined.

Text mining of the figure suggests these Homo sapiens genes: CD4, TNF, HES1
